# The Stefin B Pore-forming Protein (Stefin B) Family (TC 1.C.91)

Transporter Classification Database family. Class 1: Channels/Pores; subclass 1.C: Pore-Forming Toxins (Proteins and Peptides). 1 transport systems.

1.C.91.1.1  The tetrameric Stefin B pore-forming protein (98aas); structure known (20CT_A)
  Example: Stefin B of Homo sapiens (P04080) [Metazoa]
  Substrates: orobol
  Protein: CSTB (P04080) - Cystatin-B - Homo sapiens (Human) - Cytoplasm
  Structures: 1STF, 2OCT, 4N6V
  OMIM: 254800, 601145
  PMIDs: 3902020, 8596935, 10830953, 15489334, 11139332, 19413330, 19534553, 19608861, 2347312, 9012407
  Pfam: PF00031